Organism: Homo sapiens
Category: Metabolite Pathway / Drug Action

Description
Buprenorphine, trade name subutex, suboxone, zubsolv and bunavail, is a partial agonist of mu-opioid receptors and a kappa-opioid receptor antagonist and is prescribed for opioid addiction to prevent cravings and symptoms of withdrawal. The binding of these receptors causes hyperpolarization and decreased neuronal excitability. Buprenorphine has a longer duration of action due to its slow dissociation from the receptor. This long rate of action causes a long clinical effect and decreases physical dependence. Buprenorphine can also prevent opioid use by inhibiting exogenous opioid effects. This elimination of the rush from the opioid can block the reinforcing behaviour of the drug and may treat opioid addiction. Buprenorphine is available on its own or in combination with naloxone.

Steps
1. Transport: Potassium [Cytoplasm] => Potassium [Extracellular Space]; transporter: Nicotinic Acetylcholine Receptor (CHRNB2, CHRNA4), Voltage Gated Potassium Channel (KCND2, KCNIP2)
2. Transport: Sodium [Extracellular Space] => Sodium [Cytoplasm]; transporter: Sodium channel (SCN10A, SCN1B), Nicotinic Acetylcholine Receptor (CHRNB2, CHRNA4)
3. Transport: Calcium [Extracellular Space] => Calcium [Cytoplasm]; transporter: L type Calcium channel (CACNA2D2, CACNB1, CACNA1A), Nicotinic Acetylcholine Receptor (CHRNB2, CHRNA4), Glutamate receptor ionotropic (GRIN3A, GRIN2A, GRIN1)
4. Transport: Norepinephrine => Norepinephrine [Extracellular Space]
5. Transport: Sodium [Extracellular Space] + Norepinephrine [Extracellular Space] => Norepinephrine + Sodium; transporter: Sodium-dependent noradrenaline transporter (SLC6A2)
6. Transport: Serotonin => Serotonin [Extracellular Space]
7. Transport: Sodium [Extracellular Space] + Serotonin [Extracellular Space] => Serotonin + Sodium; transporter: Sodium-dependent serotonin transporter (SLC6A4)
8. Transport: Sodium [Extracellular Space] + Dopamine [Extracellular Space] => Dopamine + Sodium; transporter: Sodium-dependent dopamine transporter (SLC6A3)
9. Transport: Dopamine => Dopamine [Extracellular Space]
10. Adenosine triphosphate [Neuron, Cytoplasm] + Water [Neuron, Cytoplasm] + 3 Sodium [Neuron, Cytoplasm] + 2 Potassium [Neuron, Extracellular Space] => Adenosine diphosphate [Neuron, Cytoplasm] + Phosphate [Neuron, Cytoplasm] + 3 Sodium [Neuron, Extracellular Space] + 2 Potassium [Neuron, Cytoplasm]; catalysed by Sodium/potassium ATPase (ATP1A3, ATP1A2, FXYD2, ATP1B3, ATP1A4, ATP1B2, ATP1B1, ATP1A1) in Cell Membrane; EC 3.6.3.9
11. Pro-opiomelanocortin (POMC) => Beta-endorphin (POMC); catalysed by Neuroendocrine convertase 2 (PCSK2); EC 3.4.21.94
12. Transport: Beta-endorphin (POMC) => Beta-endorphin (POMC) [Extracellular Space]

Regulation
Activation (+): Norepinephrine activation of Alpha-1A adrenergic receptor; Alpha-1A adrenergic receptor (ADRA1A) [Cell Membrane]; Norepinephrine [Extracellular Space]
Activation (+): Dopamine activation of dopamine receptor; Dopamine [Extracellular Space]; D(1A) dopamine receptor (DRD1) [Cell Membrane]
Activation (+): Beta-Endorphin activation of Mu-Type Receptor; Beta-endorphin (POMC) [Extracellular Space]; Mu-type opioid receptor (OPRM1) [Cell Membrane]
Activation (+): Serotonin activate of 5-hydroxytryptamine receptor 1A; 5-hydroxytryptamine receptor 1A (HTR1A) [Cell Membrane]; Serotonin [Extracellular Space]
Activation (+): Buprenorphine; Mu-type opioid receptor (OPRM1); Buprenorphine activation of Mu-type opioid receptor

Linked pathways
Buprenorphine activation of Mu-type opioid receptor; Beta-Endorphin activation of Mu-Type Receptor; Serotonin activate of 5-hydroxytryptamine receptor 1A; Norepinephrine activation of Alpha-1A adrenergic receptor; Dopamine activation of dopamine receptor

Proteins
Sodium/potassium-transporting ATPase subunit alpha-3 (ATP1A3, P13637); Alpha-1A adrenergic receptor (ADRA1A, P35348); Glutamate [NMDA] receptor subunit 3A (GRIN3A, Q8TCU5); Sodium channel subunit beta-1 (SCN1B, Q07699); ATPase, (Na+)/K+ transporting, beta 4 polypeptide (B7ZKV8); Beta-endorphin (POMC, P01203); Sodium channel protein type 10 subunit alpha (SCN10A, Q9Y5Y9); Sodium/potassium-transporting ATPase subunit gamma (FXYD2, P54710); Sodium/potassium-transporting ATPase subunit beta-3 (ATP1B3, P54709); Sodium-dependent noradrenaline transporter (SLC6A2, P23975); Neuroendocrine convertase 2 (PCSK2, P16519); Neuronal acetylcholine receptor subunit alpha-4 (CHRNA4, P43681); Pro-opiomelanocortin (POMC, P01189); D(1A) dopamine receptor (DRD1, P21728); Neuronal acetylcholine receptor subunit beta-2 (CHRNB2, P17787); Sodium-dependent serotonin transporter (SLC6A4, P31645); Sodium/potassium-transporting ATPase subunit beta-1 (ATP1B1, P05026); Sodium/potassium-transporting ATPase subunit beta-2 (ATP1B2, P14415); Sodium/potassium-transporting ATPase subunit alpha-4 (ATP1A4, Q13733); Sodium/potassium-transporting ATPase subunit alpha-1 (ATP1A1, P05023); Voltage-dependent calcium channel subunit alpha-2/delta-2 (CACNA2D2, Q9NY47); Sodium-dependent dopamine transporter (SLC6A3, Q01959); Voltage-dependent P/Q-type calcium channel subunit alpha-1A (CACNA1A, O00555); Mu-type opioid receptor (OPRM1, P35372); Glutamate [NMDA] receptor subunit zeta-1 (GRIN1, Q05586); 5-hydroxytryptamine receptor 1A (HTR1A, P08908); Voltage-dependent L-type calcium channel subunit beta-1 (CACNB1, Q02641); Kv channel-interacting protein 2 (KCNIP2, Q9NS61); Glutamate [NMDA] receptor subunit epsilon-1 (GRIN2A, Q12879); Potassium voltage-gated channel subfamily D member 2 (KCND2, Q9NZV8); Sodium/potassium-transporting ATPase subunit alpha-2 (ATP1A2, P50993)

Metabolites
Adenosine diphosphate; Adenosine triphosphate; Buprenorphine; Calcium; Dopamine; Norepinephrine; Phosphate; Potassium; Serotonin; Sodium; Water

References
PMID 27199497, PMID 28070862, PMID 24654720, PMID 7905839, PMID 7957926, PMID 7891175, PMID 11176968, PMID 10049321, PMID 8898206, PMID 1385409, PMID 1309651, PMID 7916667, PMID 9880589, PMID 10766861, PMID 10762351, PMID 9839820, PMID 16641997

Pathway: Buprenorphine Action Pathway (SMP0000684, PW000661)